Desi2 (MGI:MGI:1926075)
GO-CAM causal activity model. Organism: Mus musculus.

Other statements:
- Desi2 (located in cytoplasm) [direct assay: PMID 21553223]